Pathway figure: Therapeutic effect of ginseng on VEGF signaling pathway in diabetic retinopathy ginsenoside Rg3 inhibits the expression of VEGF by suppressing TNFA production
Paper: Ginseng for an eye: effects of ginseng on ocular diseases. Jisu Kim, et al. J Ginseng Res. 2020 Jan;44(1):1-7. PMC7033367, F4
Automatic matches of the figure's words to Homo sapiens gene names (unchecked): TNF, RB1, VEGFD, VEGFB, PGF, VEGFA, VEGFC, MAPK3

Caption: Therapeutic effect of ginseng on VEGF signaling pathway in diabetic retinopathy ginsenoside Rg3 inhibits the expression of VEGF by suppressing TNF-α production. Ginsenoside Rb1, cFXT, and P. quinquefolius ethanol extracts repress the expression of VEGF. Dammarenediol-II inhibits the VEGF-induced ROS production. Ginsenoside Rk1 increases the stability of tight junction proteins and reduces retinal endothelial permeability. cFXT, constituents of Fufang Xueshuantong; ROS, reactive oxygen species; TNF-α, tumor necrosis factor-alpha; VEGF, vascular endothelial growth factor.
